Dlx6 (MGI:MGI:101927)
GO-CAM causal activity model. Organism: Mus musculus.

Annotated activities:
- Dlx6 acts causally upstream of or within anatomical structure formation involved in morphogenesis (results in formation of anatomical entity urethra of male) [genetic interaction: PMID 17878916]
- Dlx6 acts causally upstream of or within inner ear morphogenesis [genetic interaction: PMID 16900517]
- Dlx6 acts causally upstream of or within head development [genetic interaction: PMID 15306564]
- Dlx6 acts causally upstream of or within embryonic limb morphogenesis [genetic interaction: PMID 18326838]
- Dlx6 acts causally upstream of or within roof of mouth development (results in development of secondary palate) [genetic interaction: PMID 17420000]
- Dlx6 acts causally upstream of or within positive regulation of epithelial cell proliferation (occurs in otocyst epithelium) [genetic interaction: PMID 16900517]
- Dlx6 acts causally upstream of or within epithelial cell differentiation (occurs in urethra of male; results in acquisition of features of epithelial cell) [genetic interaction: PMID 17878916]